Pathway figure: Natural Genome Diversity of AI-2 Quorum Sensing in Escherichia coli: Conserved Signal Production but Labile Signal Reception
Paper: Natural Genome Diversity of AI-2 Quorum Sensing in Escherichia coli: Conserved Signal Production but Labile Signal Reception. Patrícia H. Brito, et al. Genome Biol Evol. 2013;5(1):16-30. PMC3595036, F1

Caption: AI-2 biosynthetic pathway and Lsr-mediated transport and processing in Escherichia coli. (A) The precursor of AI-2 biosynthesis is SAM, an essential compound in central metabolism used as a methyl donor for DNA, RNA, and proteins. Following methyl transfer from SAM to its various substrates, the toxic compound SAH is formed. The Pfs enzyme removes adenine from SAH to form SRH. LuxS acts on SRH to produce homocysteine and AI-2 that released into the extracellular environment. (B1) AI-2 is bound by the periplasmic protein LsrB and internalized by the Lsr ATP-binding cassette transporter. Intracellular AI-2 is phosphorylated by LsrK, and the phosphorylated form of the signal (P-AI-2) induces lsr transcription by derepressing the repressor of the lsr operon (LsrR). This results in further assembly of the transporter and rapid AI-2 internalization. LsrF and LsrG proteins are also encoded by the lsr operon and are required for the further processing of intracellular P-AI-2. (B2, B3) Shaded cells represent examples of strains that maintain production of AI-2 although they lack the ability to sequester and process the extracellular AI-2 signal through the Lsr system (B2) or lack the Lsr system completely (B3). Pentagons represent the AI-2 signal.
